A KEGG ortholog group

[Pathways]
Photosynthesis (map00195)
Metabolic pathways (map01100)

[Functional classification]
KEGG Orthology (KO) > Brite Hierarchies > Protein families: metabolism > Photosynthesis proteins
Photosynthesis proteins > Photosystem and electron transport system > Photosystem I (P700 chlorophyll a) [OT] > Other subunits in plants

Name of this ortholog: photosystem I subunit V
KEGG ortholog K08905
Symbol: psaG

[Genes in model organisms]
Arabidopsis thaliana (thale cress): PSAG
Oryza sativa japonica (Japanese rice): 4347395

[References]
Jensen PE et al. Photosystem I activity is increased in the absence of the PSI-G subunit. J Biol Chem 277:2798-803 (2002) doi:10.1074/jbc.M110448200
